# Epha5 (Eph receptor A5)

Organism: Mus musculus
Source: PhosphoSitePlus regulatory sites

Modified sites with a known effect (1):
- Y672 phosphorylation: EDDPEAAyTTRGGKI | domain PK_Tyr_Ser-Thr | process: cell cycle regulation; cell motility, altered | PMID 18515860

Protein type: EC 2.7.10.1; KINASE; Kinase, protein; Membrane protein, integral; Protein kinase, TK; Protein kinase, tyrosine (receptor)
UniProt: Q60629
